Diagram showing a model of the PxGATAd mechanism involved in the regulation of PxmALP expression
MAPK-mediated transcription factor GATAd contributes to Cry1Ac resistance in diamondback moth by reducing PxmALP expression. Le Guo, et al. PLoS Genet. 2022 Feb;18(2):e1010037. PMC8846524, F9

Transcription factor PxGATAd serves as a positive regulatory factor by binding with different GATA-like CREs to regulate transcription from the PxmALP promoter region from Cry1Ac susceptible and resistant strains, PxGATAd is trans-regulated by the upstream activated MAPK signaling pathway. In the Cry1Ac susceptible strain, a large fragment insertion (represented by a red box) was detected. In the resistant strain, a cis-acting element mutation generated by a six-nucleotide insertion near the CRE5 element negatively affects the binding of PxGATAd to CRE5, repressing the transcription of PxmALP. Therefore, both cis-acting element mutation and trans-regulatory factors are involved in regulating transcription of PxmALP, thus mediating Cry1Ac resistance in P. xylostella.
